Uridine Diphosphate Glucose
Macaca fascicularis, Comparative Toxicogenomics Database, MeSH D014532

Effects on cell and tissue processes:
- [Moxifloxacin inhibits the reaction [[Sodium Lactate co-treated with Pyruvates] results in increased gluconeogenesis]] which results in decreased abundance of Uridine Diphosphate Glucose, in Hepatocytes, Cells, Cultured (PMID 32004540)
